8-Oxogeranial (cpd17741) in ModelSEED biochemistry

formula C10H14O2, charge 0; SMILES C/C(C=O)=C\CC/C(C)=C/C=O; InChIKey GRHWFPUCRVCMRY-TXFIJWAUSA-N

Synonyms: (2E,6E)-2,6-dimethylocta-2,6-dienedial; (6E)-8-oxogeranial; (6E)-8-Oxogeranial; (E,E)-2,6-dimethylocta-2,6-dienedial; 10-Oxogeranial; 10-oxogeranial; trans,trans-2,6-dimethylocta-2,6-dienedial

KEGG C17622; MetaCyc CPD-9978; ChEBI 64239

Formed in:
- 2 NADP + 8-Hydroxygeraniol <=> 2 NADPH + 2 H+ + 8-Oxogeranial (rxn14222, EC 1.1.1.324)
- NADP + (6E)-8-Hydroxygeranial <=> NADPH + H+ + 8-Oxogeranial (rxn16767, EC 1.1.1.-, 1.1.1.324)
- NADP + (6E)-8-oxogeraniol <=> NADPH + H+ + 8-Oxogeranial (rxn16769, EC 1.1.1.-, 1.1.1.324)
- NADP + 8-Hydroxygeraniol <=> NADPH + 3 H+ + 8-Oxogeranial (rxn31544, EC 1.1.1.71)
- NAD + 8-Hydroxygeraniol <=> NADH + 3 H+ + 8-Oxogeranial (rxn36098, EC 1.1.1.71)
- NADP + 10-hydroxynerol <=> NADPH + 3 H+ + 8-Oxogeranial (rxn36167, EC 1.1.1.71)
- NAD + 10-hydroxynerol <=> NADH + 3 H+ + 8-Oxogeranial (rxn36168, EC 1.1.1.71)
- NAD + (6E)-8-oxogeraniol <=> NADH + H+ + 8-Oxogeranial (rxn36316, EC 1.1.1.71)
- NAD + (6E)-8-Hydroxygeranial <=> NADH + H+ + 8-Oxogeranial (rxn36317, EC 1.1.1.71)
- NAD-P-OR-NOP + (S)-8-oxocitronellyl enol <=> H+ + 8-Oxogeranial + NADH-P-OR-NOP (rxn60701)
Consumed in:
- 2 H+ + 8-Oxogeranial => Iridodial (rxn15295)
- 8-Oxogeranial => 7-deoxyloganetate (rxn25523)
- NADPH + 8-Oxogeranial => NADP + 3 H+ + Eugenol (rxn36073, EC 1.1.1.71)
- NADH + 8-Oxogeranial => NAD + 3 H+ + Eugenol (rxn36074, EC 1.1.1.71)
- NADPH + 8-Oxogeranial => NADP + 3 H+ + Isoeugenol (rxn36318, EC 1.1.1.71)
- NADH + 8-Oxogeranial => NAD + 3 H+ + Isoeugenol (rxn36319, EC 1.1.1.71)
- H2O + NADP + 2 H+ + 8-Oxogeranial <=> NADPH + (3R,6R)-6-hydroxy-3-isopropenylheptanoate (rxn36398, EC 1.2.1.5)
- H2O + NAD + 2 H+ + 8-Oxogeranial <=> NADH + (3R,6R)-6-hydroxy-3-isopropenylheptanoate (rxn36399, EC 1.2.1.5)
- H2O + NADP + 8-Oxogeranial => NADPH + (3R)-3-Isopropenyl-6-oxoheptanoate (rxn36400, EC 1.2.1.5)
- H2O + NAD + 8-Oxogeranial => NADH + (3R)-3-Isopropenyl-6-oxoheptanoate (rxn36401, EC 1.2.1.5)
- H2O + NADP + 8-Oxogeranial => NADPH + (3S)-3-Isopropenyl-6-oxoheptanoate (rxn36402, EC 1.2.1.5)
- H2O + NAD + 8-Oxogeranial => NADH + (3S)-3-Isopropenyl-6-oxoheptanoate (rxn36403, EC 1.2.1.5)
- H2O + NADP + 2 H+ + 8-Oxogeranial <=> NADPH + (3S,6R)-6-hydroxy-3-isopropenyl-heptanoate (rxn36404, EC 1.2.1.5)
- H2O + NAD + 2 H+ + 8-Oxogeranial <=> NADH + (3S,6R)-6-hydroxy-3-isopropenyl-heptanoate (rxn36405, EC 1.2.1.5)
- H2O + NADP + 8-Oxogeranial => NADPH + 6-hydroxy-perillate (rxn36438, EC 1.2.1.5)
- H2O + NAD + 8-Oxogeranial => NADH + 6-hydroxy-perillate (rxn36439, EC 1.2.1.5)
- H2O + NADP + 3 H+ + 8-Oxogeranial <=> NADPH + methyl 8-formyloctanoate (rxn36642, EC 1.2.1.5)
- H2O + NAD + 3 H+ + 8-Oxogeranial <=> NADH + methyl 8-formyloctanoate (rxn36643, EC 1.2.1.5)
- H+ + 8-Oxogeranial + NADH-P-OR-NOP <=> NAD-P-OR-NOP + (+)-cis,trans-nepetalactol (rxn42507, EC 1.3.1.99)
- NADPH + H+ + 8-Oxogeranial => NADP + (R)-8-oxocitronellyl enol (rxn55054)
- NADPH + H+ + 8-Oxogeranial => NADP + (S)-8-oxocitronellyl enol (rxn55286)
- NADH + H+ + 8-Oxogeranial => NAD + (S)-8-oxocitronellyl enol (rxn55287)